# PDCD1
Organism: Homo sapiens
Protein name: Programmed cell death protein 1

Ligands in cell-cell communication lists:
1. CD274 (Programmed cell death 1 ligand 1): listed by CellChatDB (via LIANA), CellChatDB v2, CellPhoneDB (via LIANA), CellPhoneDB v5, CellTalkDB, Cellinker (via LIANA), ConnectomeDB2025, Guide to Pharmacology (via LIANA), ICELLNET (via LIANA), ICELLNET v2, LIANA consensus, LRdb, NicheNet v1, NicheNet v2, OmniPath ligrecextra, connectomeDB2020, iTALK; PD-L1 signalling; cell-cell contact; ligand-receptor; Checkpoint: B7; plasma membrane ligand; stimulation; checkpoint; PMID 23954143, 12889478, 18287011, 20587542, 29247197, 31802034, 21982860, 23417675, 12719480, 11015443, 21422170, 26602187, 12893276, 31757674, 27618663, 18841514, 26681673, 36657039
2. PDCD1LG2 (Programmed cell death 1 ligand 2): listed by CellChatDB (via LIANA), CellChatDB v2, CellPhoneDB (via LIANA), CellPhoneDB v5, CellTalkDB, Cellinker (via LIANA), ConnectomeDB2025, ICELLNET (via LIANA), ICELLNET v2, LIANA consensus, NicheNet v1, NicheNet v2, OmniPath ligrecextra, connectomeDB2020, iTALK; PDL2 signalling; cell-cell contact; ligand-receptor; Checkpoint: B7; plasma membrane; secreted ligand; stimulation; checkpoint; PMID 23954143, 12810690, 20587542, 23223433, 12893276, 31727844, 23417675
3. FAM3C (Protein FAM3C): listed by CellPhoneDB (via LIANA), LIANA consensus, NicheNet v2
4. CD48 (CD48 antigen): listed by Cellinker (via LIANA), NicheNet v2
5. FCGR2A (Low affinity immunoglobulin gamma Fc region receptor II-a): listed by Cellinker (via LIANA)
6. HLA-DRA (HLA class II histocompatibility antigen, DR alpha chain): listed by NicheNet v1; predicted